A pathway in Homo sapiens.

Steps of the pathway:
- Cancer-associated stromal fibroblasts (CAFs) leads to MFAP5
- MFAP5 leads to ITGB3:ITGAV complex
- Ca²⁺ leads to Ca²⁺ [ovarian cancer cell] (with Calcium selective/non-selective cation channel)
- PRKCQ [ovarian cancer cell] + DAG [ovarian cancer cell] modifies PRKCQ {P at Thr538} [ovarian cancer cell] (catalysed by FAK (PTK2) {P at Tyr861} [ovarian cancer cell])
- FAK (PTK2) [ovarian cancer cell] modifies FAK (PTK2) {P at Tyr861} [ovarian cancer cell] (catalysed by ITGB3:ITGAV complex)
- PLCG1 [ovarian cancer cell] modifies PLCG1 {P at Tyr783} [ovarian cancer cell] (catalysed by PRKCQ {P at Thr538} [ovarian cancer cell])
- PIP2 [ovarian cancer cell] leads to IP3 [ovarian cancer cell] + DAG [ovarian cancer cell] (promoted by PLCG1 {P at Tyr783} [ovarian cancer cell])
- IP3 [ovarian cancer cell] leads to ITPR3 [endoplasmic reticulum]
- Ca²⁺ [endoplasmic reticulum] leads to Ca²⁺ [ovarian cancer cell] (catalysed by RYR3 [endoplasmic reticulum])
- Ca²⁺ [endoplasmic reticulum] leads to Ca²⁺ [ovarian cancer cell] (catalysed by ITPR3 [endoplasmic reticulum])
- (ERK2 (MAPK1), ERK1 (MAPK3)) + Ca²⁺ modifies (ERK2 (MAPK1), ERK1 (MAPK3) {P at Tyr204, P at Thr202})
- CREB1 [ovarian cancer cell] modifies CREB1 {P} [ovarian cancer cell] (catalysed by (ERK2 (MAPK1), ERK1 (MAPK3) {P at Tyr204, P at Thr202}))
- CREB1 {P} [ovarian cancer cell] leads to CREB1 {P} [nucleus]
- Cofactor (CREB1 {P}) -> JUN [nucleus] (transcription/translation)
- JUN [nucleus] leads to Cofactor (JUN {P}) (dashed line)
- Cofactor (JUN {P}) -> TNNC1 [nucleus] (transcription/translation)
- TNNC1 [nucleus] leads to Troponin C (TNNC1) [ovarian cancer cell]
- Troponin C (TNNC1) [ovarian cancer cell] leads to Troponin C (TNNC1)
- Troponin C (TNNC1) leads to Increase cell motility [ovarian cancer cell] (dashed line)
- Troponin C (TNNC1) leads to Increase traction force [ovarian cancer cell] (dashed line)

Gene products (13): TNNC1, CREB1, MFAP5, ITGB3, RYR3, PLCG1, PTK2, PRKCQ, ITPR3, JUN, ITGAV, MAPK1, MAPK3

Small molecules: Ca²⁺ (HMDB0000464), IP3 (CAS 85166-31-0), DAG (HMDB0007098), PIP2 (CAS 245126-95-8)

This is the pathway: MFAP5-mediated ovarian cancer cell motility and invasiveness
Homo sapiens pathway, WikiPathways WP3301
Classified as: cancer pathway; ovarian cancer; disease pathway; disease of cellular proliferation

A graphical summary of the molecular signaling events involved in MFAP5-mediated ovarian cancer cell motility and invasiveness. 
Based on figure 6c in Leung et al. Phosphorylation sites were added based on information from PhosphoSitePlus (R), www.phosphosite.org.

Proteins on this pathway have targeted assays available via the CPTAC Assay Portal.

Diagram labels: Extracellular calcium source; Increased cytoplasmic Ca2+ concentration; Ovarian Cancer Cell; Troponin C interacts with F-actin; Transcription of Troponin C; Transcription of Jun; Activated JUN forms transcription complex with cofactor
References:
- Hornbeck PV et al. (2015) PhosphoSitePlus, 2014: mutations, PTMs and recalibrations. Nucleic Acids Res. PMID 25514926
- Leung CS et al. (2014) Calcium-dependent FAK/CREB/TNNC1 signalling mediates the effect of stromal MFAP5 on ovarian cancer metastatic potential. Nat Commun. PMID 25277212